Reaction: Three disacharide linked murein units (tetrapeptide crosslinked tetrapeptide (A2pm->D-ala) & tetrapeptide corsslinked tetrapeptide (A2pm->D-ala)) (middle of chain) (MNXM1107894) [side 1] = Three disacharide linked murein units (tetrapeptide crosslinked tetrapeptide (A2pm->D-ala) & tetrapeptide corsslinked tetrapeptide (A2pm->D-ala)) (middle of chain) (MNXM1107894) [side 2]
Mass and charge balanced. Transport between compartments.
Compounds:
- Three disacharide linked murein units (tetrapeptide crosslinked tetrapeptide (A2pm->D-ala) & tetrapeptide corsslinked tetrapeptide (A2pm->D-ala)) (middle of chain) (MNXM1107894; biggM:murein4px4px4p), C111H167N21O58, charge -6, SMILES CC(=O)NC1=COC(CO)C2OC3OC(CO)C(OC4OC(CO)C5OC6OC(CO)C(OC7OC(CO)C(OC8OC(CO)C(O)C(O)C8NC(C)=O)C(OC(C)C(=O)NC(C)C(=O)NC(CCC(=O)[O-])C(=O)NC(CCCC([NH3+])C(=O)[O-])C(=O)NC(C)C(=O)NC(C(=O)[O-])CCCC(NC(=O)C(CCC(=O)[O-])NC(=O)C(C)NC(=O)C(C)OC5C4NC(C)=O)C(=O)NC(C)C(=O)NC(C(=O)[O-])CCCC(C(=O)NC(C)C(=O)[O-])NC(=O)C(CCC(=O)[O-])NC(=O)C(C)NC(=O)C(C)OC12)C7NC(C)=O)C(O)C6NC(C)=O)C(O)C3NC(C)=O

The same reaction in each source database:
- BiGG: Three disacharide linked murein units (tetrapeptide crosslinked tetrapeptide (A2pm->D-ala) & tetrapeptide corsslinked tetrapeptide (A2pm->D-ala)) (middle of chain) [model boundary] = Three disacharide linked murein units (tetrapeptide crosslinked tetrapeptide (A2pm->D-ala) & tetrapeptide corsslinked tetrapeptide (A2pm->D-ala)) (middle of chain) [extracellular]

Names: Three disacharide linked murein units (tetrapeptide crosslinked tetrapeptide (A2pm->D-ala) & tetrapeptide corsslinked tetrapeptide (A2pm->D-ala)) (middle of chain) exchange

Source identifiers: BiGG EX_murein4px4px4p_e
MetaNetX MNXR143038
